Inositol 1,4,5-Trisphosphate
Rattus norvegicus, Comparative Toxicogenomics Database, MeSH D015544

Inositol 1,4,5-Trisphosphate results in increased expression of protein:
- Fos, Myc, Nfatc3 (PMID 16259952)

Inositol 1,4,5-Trisphosphate results in increased expression of mRNA:
- Gata4, Myh7 (PMID 16259952)

Interactions in context:
- cyclo(Trp-Asp-Pro-Val-Leu) inhibits the reaction [EDN1 protein results in increased chemical synthesis of Inositol 1,4,5-Trisphosphate] (PMID 11911850)
- EDN1 protein results in increased abundance of Inositol 1,4,5-Trisphosphate (PMID 1443220)
- EDN1 protein results in increased chemical synthesis of Inositol 1,4,5-Trisphosphate (PMID 11911850)
- Heparin inhibits the reaction [EDN1 protein results in increased abundance of Inositol 1,4,5-Trisphosphate] (PMID 1443220)
- Cyclosporine promotes the reaction [Inositol 1,4,5-Trisphosphate results in increased expression of GATA4 mRNA] (PMID 16259952)
- Heparin inhibits the reaction [Inositol 1,4,5-Trisphosphate results in increased expression of GATA4 protein] (PMID 16259952)
- Heparin inhibits the reaction [Inositol 1,4,5-Trisphosphate results in increased expression of NFATC3 protein] (PMID 16259952)
- NPY1R protein affects the abundance of Inositol 1,4,5-Trisphosphate (PMID 7742479)
- NPY2R protein affects the abundance of Inositol 1,4,5-Trisphosphate (PMID 7742479)
- [1-(6-((3-methoxyestra-1,3,5(10)-trien-17-yl)amino)hexyl)-1H-pyrrole-2,5-dione results in decreased expression of PLCG1 protein] which results in decreased abundance of Inositol 1,4,5-Trisphosphate (PMID 16973916)
- [2,4,6-trimethyl-N-(meta-3-trifluoromethylphenyl)benzenesulfonamide results in increased expression of PLCG1 protein] which results in increased abundance of Inositol 1,4,5-Trisphosphate (PMID 16973916)
- [[Eflornithine results in decreased abundance of Polyamines] which results in decreased expression of and results in decreased activity of PLCG1 protein] which results in decreased abundance of Inositol 1,4,5-Trisphosphate (PMID 16973916)
- PLCG1 protein results in increased chemical synthesis of Inositol 1,4,5-Trisphosphate (PMID 16973916)

Effects on cell and tissue processes:
- [Quercetin results in decreased 1-phosphatidylinositol 4-kinase activity] which results in decreased abundance of Inositol 1,4,5-Trisphosphate, in Bone Marrow (PMID 9381980)
- Inositol 1,4,5-Trisphosphate analog results in increased chemical synaptic transmission, in CA1 Region, Hippocampal, Neurons (PMID 15857686)
